Compound: Anthracene-cis-1,2-dihydrodiol
KEGG compound C16203
Also called: cis-1,2-Dihydroanthracene-1,2-diol

Properties
* Formula: C14H12O2
* Exact mass: 212.0837
* Mol weight: 212.24

Reactions
* Anthracene + Oxygen + NADH + H+ <=> Anthracene-cis-1,2-dihydrodiol + NAD+ (R07704, EC 1.14.12.12)
* Anthracene-cis-1,2-dihydrodiol + NAD+ <=> 1,2-Anthracenediol + NADH + H+ (R07705, EC 1.3.1.29)

Pathways
* Polycyclic aromatic hydrocarbon degradation (map00624)
* Metabolic pathways (map01100)
* Microbial metabolism in diverse environments (map01120)

Cross-references
* PubChem: 47205511
* ChEBI: 80375
* NIKKAJI: J2.798.806G
